Acyl-sn-glycerol 3-phosphate
KEGG compound C03849

Reactions
- ATP + Acylglycerol <=> ADP + Acyl-sn-glycerol 3-phosphate (R03754, EC 2.7.1.94)

Comment
- Generic compound in reaction hierarchy

Cross-references
- PubChem: 6586
- ChEBI: 17088
